A biochemical reaction

Equation
S-Adenosyl-L-methionine + Cl- <=> 5-Deoxy-5-chloroadenosine + L-Methionine

Compounds
* S-Adenosyl-L-methionine (C00019, C15H22N6O5S)
* L-Methionine (C00073, C5H11NO2S)
* Cl- (C00698, Cl)
* 5-Deoxy-5-chloroadenosine (C19768, C10H12ClN5O3)

Substrate-product pairs
* S-Adenosyl-L-methionine / L-Methionine (RC00021)

Name of this reaction: S-adenosyl-L-methionine:chloride adenosyltransferase
KEGG reaction R09639

Enzymes
* adenosyl-chloride synthase (EC 2.5.1.94)

Cross-references
* RHEA: 28113
